Organism: Homo sapiens

Receptors in cell-cell communication lists:
1. NR1H4 (Bile acid receptor): listed by MetaLinksDB; metabolite activation; score 817
2. SLCO1B1 (Solute carrier organic anion transporter family member 1B1): listed by MetaLinksDB; metabolite inhibition; score 947
3. TNFRSF10B (Tumor necrosis factor receptor superfamily member 10B): listed by MetaLinksDB; metabolite activation; score 938

Ligand: Ursodeoxycholic acid